Organism: Clostridium perfringens (strain 13 / Type A)

Sub-pathway: D-alanine from L-alanine
Step 1 of 1: Alanine racemase, gene alr (CPE0868), UniProt Q8XM22, EC 5.1.1.1
  L-alanine = D-alanine [RHEA:20249]
  Cofactors: pyridoxal 5'-phosphate
  Evidence for the pathway: by sequence model

Pathway: D-alanine biosynthesis (amino-acid biosynthesis) in Clostridium perfringens (strain 13 / Type A).
